Caption: Major glucose metabolism pathway under physiological condition and diabetic condition. (a) Under a physiological condition, intracellular glucose is converted to glucose-6-phosphate, via hexokinase, then following isomerization to fructose-6-phosphate. Along glycolysis pathway, glyceraldehyde-3-phosphate travels down to pyruvate and acetyl CoA via pyruvate dehydrogenase, which then enters tricarboxylic acid (TCA) cycle. NADH, as electron carrier and generated during the process of glycolysis and glucose oxidation, can donate reducing equivalents to the mitochondrial electron transport chain (ETC), thereby creating a proton gradient that is used by ATP synthase to produce ATP and converting O2 to H2O. (b) Under diabetic condition, glucose metabolism is impaired, causing accumulation of glucose and the glycolytic intermediates, resulting mitochondrial injury, thereby converting O2 to superoxide radical (O2•−) instead of H2O. As a result, ATP production is reduced.
Paper: Understanding Diabetic Neuropathy: Focus on Oxidative Stress. Lei Pang, et al. Oxid Med Cell Longev. 2020;2020:9524635. PMC7422494, F2
Pathway figure: Major glucose metabolism pathway under physiological condition and diabetic condition
